GATA1: innate immunity interactions
Curated in InnateDB. Organism: Homo sapiens.

- GATA1 physically associates with CCR3 gene (physical association). chromatin immunoprecipitation assay, lymphocyte, chronic myeloid leukemia cell line, PMID 23636060
- GATA1 physically associates with FCER1A promoter (physical association). chromatin immunoprecipitation assay, mast cell, peripheral blood, PMID 24639354
- GATA1 physically associates with the FCER1A promoter (physical association). chromatin immunoprecipitation assay, mast cell, leukemia cell line, PMID 24639354
- GATA1 physically associates with the MS4A2 promoter (physical association). chromatin immunoprecipitation assay, mast cell, leukemia cell line, PMID 24639354
- GATA1 transcriptionally up-regulates FCER1A (transcriptional regulation). electrophoretic mobility shift assay, PMID 12902495